Il17re: innate immunity interactions
Curated in InnateDB. Organism: Mus musculus.

Il17re interacts with Traf6 (physical association). anti tag coimmunoprecipitation, fibroblast, kidney, PMID 16393988